Caption: Transcript abundance of genes encoding enzymes in the pathway of starch and sucrose metabolism as represented by KEGG. Relative transcript abundance of genes encoding enzymes in the pathway at 12 dai compared to uninfected control overlaid as colors in the boxes containing the enzyme commission (EC) number of the enzyme. Enzymes colored in green are encoded by up-regulated genes. Boxes colored in red represent down-regulated genes. Boxes colored in yellow represent a gene family and different gene members are up- and down-regulated, respectively. The blue arrows point to pectin esterase [EC: 3.1.1.11] and cellulose synthase [EC: 2.41.12]. The blue arrows point to pectin esterase [EC: 3.1.1.11] and cellulose synthase [EC: 2.41.12].
Paper: Analysis of Gene expression in soybean (Glycine max) roots in response to the root knot nematode Meloidogyne incognita using microarrays and KEGG pathways. Heba MM Ibrahim, et al. BMC Genomics. 2011;12:220-220. PMC3225080, F3
Pathway figure: Transcript abundance of genes encoding enzymes in the pathway of starch and sucrose metabolism as represented by KEGG
